indigo biosynthesis

Source: MetaCyc pathway diagram

Processes:
1. O2 + H+ + NADH + indole => cis-indole-2,3-dihydrodiol + NAD+
   catalysed by: p-cumate 2,3-dioxygenase (CmtAd, CmtAa, CmtAb, CmtAc); NDO (naphthalene 1,2-dioxygenase complex ferredoxin reductase component, naphthalene 1,2-dioxygenase complex oxygenase component α subunit, naphthalene 1,2-dioxygenase complex ferredoxin component, naphthalene 1,2-dioxygenase complex oxygenase component β subunit)
2. cis-indole-2,3-dihydrodiol => H2O + indoxyl
3. O2 + 2 indoxyl => 2 H2O + indigo

Identifier: PWY-6069
